4-sulfobenzoate,NADH:oxygen oxidoreductase (3,4-hydroxylating, sulfite-forming)
KEGG reaction R01636

Equation:
4-Sulfobenzoate + Oxygen + NADH + H+ <=> 3,4-Dihydroxybenzoate + Sulfite + NAD+

Compounds:
- NAD+ (C00003, C21H28N7O14P2)
- NADH (C00004, C21H29N7O14P2)
- Oxygen (C00007, O2)
- H+ (C00080, H)
- Sulfite (C00094, H2SO3)
- 3,4-Dihydroxybenzoate (C00230, C7H6O4)
- 4-Sulfobenzoate (C02236, C7H6O5S)

Substrate-product pairs:
- NAD+ / NADH (RC00001)
- 3,4-Dihydroxybenzoate / 4-Sulfobenzoate (RC00570)

Pathways:
- Toluene degradation (map00623)
- Microbial metabolism in diverse environments (map01120)

Enzymes:
- 4-sulfobenzoate 3,4-dioxygenase (EC 1.14.12.8)

Cross-references:
- RHEA: 13940
